Zswim6 (MGI:MGI:1914513)
GO-CAM causal activity model. Organism: Mus musculus.

Annotated activities:
- Zswim6 acts causally upstream of or within neuron projection morphogenesis [mutant phenotype: PMID 22028030]
- Zswim6 has no recorded molecular function [no data found: GO_REF:0000015]
- Zswim6 acts causally upstream of or within regulation of neuron migration [mutant phenotype: PMID 22028030]
Other statements:
- Zswim6 (located in stereocilium (part of cochlea; part of cochlear outer hair cell)) [direct assay: PMID 25105228]